MNXR196097: 1,7-dimethylxanthine:oxygen oxidoreductase

Reaction: 1,7-dimethyluric acid + H2O2 = O2 + 1,7-dimethylxanthine + H2O
Mass and charge balanced.
Compounds:
- 1,7-dimethyluric acid (MNXM1370486; chebi:68449), C7H8N4O3, charge 0, SMILES CN1C(=O)NC2=C(C1=O)N(C)C(=O)N2
- H2O2 (MNXM732620; chebi:16240), H2O2, charge 0, SMILES [H]OO[H]
- O2 (MNXM735438; chebi:15379), O2, charge 0, SMILES O=O
- 1,7-dimethylxanthine (MNXM758; chebi:25858), C7H8N4O2, charge 0, SMILES CN1C=NC2=C1C(=O)N(C)C(=O)N2
- H2O (WATER; mnx:WATER), H2O, charge 0, SMILES [H]O[H]
EC numbers: 1.17.3.2 (xanthine oxidase)

The same reaction in each source database:
- KEGG R07977 (1,7-dimethylxanthine:oxygen oxidoreductase): 1,7-Dimethylxanthine + Oxygen + H2O <=> 1,7-Dimethyluric acid + Hydrogen peroxide
- MetaCyc RXN-11520: paraxanthine + dioxygen + H2O => 1,7-dimethylurate + hydrogen peroxide
- VMH 17DMXOR: O2 + Water + Paraxanthine => Hydrogen peroxide + 1,7-Dimethyluric acid
